Ortholog: ubiquitin B/C
KEGG ortholog K08770
Symbol: UBB_C

## Pathways
  PPAR signaling pathway (map03320)
  Ubiquitin mediated proteolysis (map04120)
  Mitophagy - animal (map04137)
  Autophagy - animal (map04140)
  Parkinson disease (map05012)
  Pathways of neurodegeneration - multiple diseases (map05022)
  Shigellosis (map05131)
  Kaposi sarcoma-associated herpesvirus infection (map05167)

## Functional classification
  KEGG Orthology (KO) > Brite Hierarchies > Protein families: genetic information processing > Ubiquitin system
  KEGG Orthology (KO) > Brite Hierarchies > Protein families: signaling and cellular processes > Exosome
  Ubiquitin system > Ubiquitins and ubiquitin-like proteins > Ubiquitins
  Exosome > Exosomal proteins > Exosomal proteins of breast milk
  Exosome > Exosomal proteins > Exosomal proteins of other body fluids (saliva and urine)
  Exosome > Exosomal proteins > Exosomal proteins of colorectal cancer cells
  Exosome > Exosomal proteins > Exosomal proteins of bladder cancer cells

## Genes in model organisms
  Homo sapiens (human): UBB, UBC
  Mus musculus (house mouse): Ubb, Ubc
  Drosophila melanogaster (fruit fly): Ubi-p63E, CG11700, Ubi-p5E
  Caenorhabditis elegans (nematode): ubq-1
  Saccharomyces cerevisiae (budding yeast): UBI4
  Arabidopsis thaliana (thale cress): AT1G53930, UBQ12, UBQ13, UBQ8, UBQ14, UBQ11, UBQ10, UBQ3, UBQ4, UBQ9
  Rattus norvegicus (rat): Ubb, Ubc
  Danio rerio (zebrafish): si:ch211-202a12.4, ubb, ubc
  Schizosaccharomyces pombe (fission yeast): ubi4
  Oryza sativa japonica (Japanese rice): 4328390, OsJ_16259, 4341860, 4348886, 9272016

## References
  Komander D. The emerging complexity of protein ubiquitination. Biochem Soc Trans 37:937-53 (2009) doi:10.1042/BST0370937
  Baker RT and Board PG. The human ubiquitin gene family: structure of a gene and pseudogenes from the Ub B subfamily. Nucleic Acids Res 15:443-63 (1987) PMID:3029682
